MNXR167773: reaction in the MetaNetX namespace

Reaction: NADH + 3-oxohexadecanedioyl-CoA + H(+) = (3S)-hydroxyhexadecanedioyl-CoA + NAD(+)
Mass and charge balanced.
Compounds:
- NADH (MNXM10; chebi:57945), C21H27N7O14P2, charge -2, SMILES NC(=O)C1=CN([C@@H]2O[C@H](COP(=O)([O-])OP(=O)([O-])OC[C@H]3O[C@@H](N4C=NC5=C4N=CN=C5N)[C@H](O)[C@@H]3O)[C@@H](O)[C@H]2O)C=CC1
- 3-oxohexadecanedioyl-CoA (MNXM145742; chebi:77081), C37H57N7O20P3S, charge -5, SMILES CC(C)(COP(=O)([O-])OP(=O)([O-])OC[C@H]1O[C@@H](N2C=NC3=C2N=CN=C3N)[C@H](O)[C@@H]1OP(=O)([O-])[O-])[C@@H](O)C(=O)NCCC(=O)NCCSC(=O)CC(=O)CCCCCCCCCCCCC(=O)[O-]
- H(+) (MNXM1; mnx:PROTON), H, charge 1, SMILES [H+]
- (3S)-hydroxyhexadecanedioyl-CoA (MNXM146016; chebi:77080), C37H59N7O20P3S, charge -5, SMILES CC(C)(COP(=O)([O-])OP(=O)([O-])OC[C@H]1O[C@@H](N2C=NC3=C2N=CN=C3N)[C@H](O)[C@@H]1OP(=O)([O-])[O-])[C@@H](O)C(=O)NCCC(=O)NCCSC(=O)C[C@@H](O)CCCCCCCCCCCCC(=O)[O-]
- NAD(+) (MNXM8; chebi:57540), C21H26N7O14P2, charge -1, SMILES NC(=O)C1=CC=C[N+]([C@@H]2O[C@H](COP(=O)([O-])OP(=O)([O-])OC[C@H]3O[C@@H](N4C=NC5=C4N=CN=C5N)[C@H](O)[C@@H]3O)[C@@H](O)[C@H]2O)=C1

The same reaction in each source database:
- Rhea 40267: (3S)-hydroxyhexadecanedioyl-CoA + NAD(+) = 3-oxohexadecanedioyl-CoA + NADH + H(+)
